MNXR110417: tetracenomycin F2 synthase

Reaction: 10 malonyl-CoA (MNXM1106093) + Acyl-carrier protein (MNXM740694) = 10 CO2 (MNXM13) + 3,5,7,9,11,13,15,17,19-Nonaoxo-eicosanoyl-[acp] (MNXM29237) + 10 CoA (MNXM727276)
Not balanced or not checked.
Compounds:
- malonyl-CoA (MNXM1106093; chebi:57384), C24H33N7O19P3S, charge -5, SMILES CC(C)(COP(=O)([O-])OP(=O)([O-])OC[C@H]1O[C@@H](N2C=NC3=C2N=CN=C3N)[C@H](O)[C@@H]1OP(=O)([O-])[O-])[C@@H](O)C(=O)NCCC(=O)NCCSC(=O)CC(=O)[O-]
- Acyl-carrier protein (MNXM740694; keggC:C00229), H4S*, charge 0, SMILES [H]S[*]([H])([H])[H]
- CO2 (MNXM13; chebi:16526), CO2, charge 0, SMILES O=C=O
- 3,5,7,9,11,13,15,17,19-Nonaoxo-eicosanoyl-[acp] (MNXM29237; chebi:31095), C20H21O10S*, charge 0, SMILES [*]SC(=O)CC(=O)CC(=O)CC(=O)CC(=O)CC(=O)CC(=O)CC(=O)CC(=O)CC(C)=O
- CoA (MNXM727276; chebi:57287), C21H32N7O16P3S, charge -4, SMILES CC(C)(COP(=O)([O-])OP(=O)([O-])OC[C@H]1O[C@@H](N2C=NC3=C2N=CN=C3N)[C@H](O)[C@@H]1OP(=O)([O-])[O-])[C@@H](O)C(=O)NCCC(=O)NCCS
EC numbers: 2.3.1.-; 2.3.1.235 (tetracenomycin F2 synthase)

The same reaction in each source database:
- KEGG R06643: 10 Malonyl-CoA + Acyl-carrier protein <=> 3,5,7,9,11,13,15,17,19-Nonaoxo-eicosanoyl-[acp] + 10 CO2 + 10 CoA
